Reaction: CO2 + [Dihydrolipoyllysine-residue (2-methylpropanoyl)transferase] S-(3-methylbutanoyl)dihydrolipoyllysine = 4-methyl-2-oxopentanoate + Enzyme N6-(lipoyl)lysine
Not balanced or not checked.
Compounds:
- CO2 (MNXM13; chebi:16526), CO2, charge 0, SMILES O=C=O
- [Dihydrolipoyllysine-residue (2-methylpropanoyl)transferase] S-(3-methylbutanoyl)dihydrolipoyllysine (MNXM730790; chebi:80221), C13H24NO2S2*, charge 0, SMILES [*]NC(=O)CCCCC(S)CCSC(=O)CC(C)C
- 4-methyl-2-oxopentanoate (MNXM404; chebi:17865), C6H9O3, charge -1, SMILES CC(C)CC(=O)C(=O)[O-]
- Enzyme N6-(lipoyl)lysine (MNXM741255; seedM:cpd19171), C8H14NOS2*, charge 0, SMILES [*]NC(=O)CCCCC1CCSS1

The same reaction in each source database:
- ModelSEED: H+ + 4MOP + Enzyme N6-(lipoyl)lysine = CO2 + S-(3-Methylbutanoyl)-dihydrolipoamide-E

Names: 4-methyl-2-oxopentanoate:[dihydrolipoyllysine-residue (2-methylpropanoyl)transferase] lipoyllysine 2-oxidoreductase (decarboxylating, acceptor-2-methylpropanoylating)

Source identifiers: ModelSEED rxn39309
MetaNetX MNXR182883
